A KEGG ortholog group

The ortholog described above: active regulator of SIRT1
KEGG ortholog K26536
Symbol: RPS19BP1

## Genes in model organisms
- Homo sapiens (human): RPS19BP1
- Mus musculus (house mouse): Rps19bp1
